# Pycnolide
KEGG compound C09535

Properties:
- Formula: C20H28O6
- Exact mass: 364.1886
- Mol weight: 364.43

Classification:
- Phytochemical compounds > Terpenoids > Sesquiterpenoids (C15) > Germacrenes

Cross-references:
- CAS: 55306-05-3
- PubChem: 11726
- ChEBI: 8652
- KNApSAcK: C00012419
- J-GLOBAL: J12.886D
